Reversing an Oncogenic Epithelial-to-Mesenchymal Transition Program in Breast Cancer Reveals Actionable Immune Suppressive Pathways
Reversing an Oncogenic Epithelial-to-Mesenchymal Transition Program in Breast Cancer Reveals Actionable Immune Suppressive Pathways. Michelle M. Williams, et al. Pharmaceuticals (Basel). 2021 Nov;14(11):1122. PMC8622696, F3

Adenosine metabolism pathway. Adenosine triphosphate (ATP) is degraded to adenosine monophosphate (AMP) by ectonucleoside triphosphate diphosphohydrolase-1 (CD39). AMP is then converted to adenosine (ADO) by 5’-Nucleotidase (NT5E/CD73). Both enzymes are expressed on the cell surface of numerous cells in the tumor microenvironment. This figure was made with biorender.com.

Possible Homo sapiens genes, matched automatically to the figure's text: ATP8A2, APRT, MFAP1, ADO, ENTPD1, NT5E
